2-(4-morpholinyl)-8-phenyl-4H-1-benzopyran-4-one
Oryctolagus cuniculus, Comparative Toxicogenomics Database, MeSH C085911

2-(4-morpholinyl)-8-phenyl-4H-1-benzopyran-4-one results in decreased activity of protein:
- MTOR, RPS6KB1 (PMID 19108833)

2-(4-morpholinyl)-8-phenyl-4H-1-benzopyran-4-one results in decreased phosphorylation of protein:
- MTOR, RPS6KB1 (PMID 19108833)

Interactions in context:
- 2-(4-morpholinyl)-8-phenyl-4H-1-benzopyran-4-one inhibits the reaction [FGF2 protein results in increased phosphorylation of AKT1 protein] (PMID 16303940)
- 2-(4-morpholinyl)-8-phenyl-4H-1-benzopyran-4-one inhibits the reaction [4,4'-Diisothiocyanostilbene-2,2'-Disulfonic Acid inhibits the reaction [Doxorubicin results in increased expression of ANXA5 protein]] (PMID 18164246)
- 2-(4-morpholinyl)-8-phenyl-4H-1-benzopyran-4-one inhibits the reaction [4,4'-Diisothiocyanostilbene-2,2'-Disulfonic Acid inhibits the reaction [Doxorubicin results in increased activity of CASP3 protein]] (PMID 18164246)
- 2-(4-morpholinyl)-8-phenyl-4H-1-benzopyran-4-one inhibits the reaction [FGF2 protein results in increased stability of and results in increased expression of COL1A1 protein] (PMID 16303940)
- 2-(4-morpholinyl)-8-phenyl-4H-1-benzopyran-4-one results in decreased stability of and results in decreased expression of COL1A1 mRNA (PMID 16303940)
- 2-(4-morpholinyl)-8-phenyl-4H-1-benzopyran-4-one inhibits the reaction [FGF2 protein results in increased stability of and results in increased expression of COL1A2 protein] (PMID 16303940)
- 2-(4-morpholinyl)-8-phenyl-4H-1-benzopyran-4-one results in decreased stability of and results in decreased expression of COL1A2 mRNA (PMID 16303940)

Effects on cell and tissue processes:
- 2-(4-morpholinyl)-8-phenyl-4H-1-benzopyran-4-one inhibits the reaction [Azithromycin results in increased autophagy], in Trachea, Myocytes, Smooth Muscle (PMID 19386688)
- 2-(4-morpholinyl)-8-phenyl-4H-1-benzopyran-4-one inhibits the reaction [Azithromycin results in decreased cell population proliferation], in Trachea, Myocytes, Smooth Muscle (PMID 19386688)
